EC 1.1.1.28: D-lactate dehydrogenase (BRENDA) (part 3 of 6)

Protein in Lactobacillus jensenii: studied in [Garvie 1980, Kim 2014]; three isozymes, D-LDH1, D-LDH2, and D-LDH3 [Jun 2013]
Natural substrates and products in Lactobacillus jensenii: (R)-lactate + NAD+ -> pyruvate + NADH [Garvie 1980]; (R)-lactate + NAD+ <=> pyruvate + NADH + H+ [Jun 2013]
Substrates and products in Lactobacillus jensenii: (R)-lactate + NAD+ <=> pyruvate + NADH + H+ (no activity with L-lactate) [Jun 2013]; 2-oxobutyric acid + NADH + H+ => (R)-2-hydroxybutyric acid + NAD+ [Jun 2013]; substrate specificities of the D-LDH isozymes, overview. (R)-2-Hydroxybutyric acid, D-(+)-malic acid, and D-(+)-3-phenyllactic acid are no substrates [Jun 2013]; oxaloacetic acid + NADH + H+ => (R)-malate + NAD+ [Jun 2013]; phenylpyruvate + NADH + H+ => D-phenyllactate + NAD+ [Jun 2013]
Cofactors in Lactobacillus jensenii: NAD+ [Garvie 1980, Jun 2013]; NADH [Garvie 1980, Jun 2013]
Inhibitors (-) in Lactobacillus jensenii: ADP [Garvie 1980]; ATP [Garvie 1980]; iodoacetamide [Garvie 1980]; iodoacetate [Garvie 1980]; oxamate [Garvie 1980]
KM in Lactobacillus jensenii: 70 mM for (R)-lactate [Garvie 1980]; 0.04 mM for NADH (isozyme D-LDH3, pH 8.0, 25°C) [Jun 2013]; 0.41 mM for NAD+ (isozyme D-LDH3, pH 8.0, 25°C) [Jun 2013]; 0.7 mM for NADH (isozyme D-LDH1, pH 8.0, 25°C) [Jun 2013]; 2.58 mM for NAD+ (isozyme D-LDH2, pH 8.0, 25°C) [Jun 2013]; 2.75 mM for NAD+ (isozyme D-LDH1, pH 8.0, 25°C) [Jun 2013]; 2.83 mM for NADH (isozyme D-LDH2, pH 8.0, 25°C) [Jun 2013]
kcat in Lactobacillus jensenii: 0.64 s-1 for NAD+ (isozyme D-LDH3, pH 8.0, 25°C) [Jun 2013]; 3.65 s-1 for NAD+ (isozyme D-LDH2, pH 8.0, 25°C) [Jun 2013]; 4.42 s-1 for NAD+ (isozyme D-LDH1, pH 8.0, 25°C) [Jun 2013]; 8.28 s-1 for NADH (isozyme D-LDH3, pH 8.0, 25°C) [Jun 2013]; 144.4 s-1 for NADH (isozyme D-LDH1, pH 8.0, 25°C) [Jun 2013]; 516.4 s-1 for NADH (isozyme D-LDH2, pH 8.0, 25°C) [Jun 2013]
kcat/KM in Lactobacillus jensenii: 1.41 mM-1 s-1 for NAD+ (isozyme D-LDH2, pH 8.0, 25°C) [Jun 2013]; 1.56 mM-1 s-1 for NAD+ (isozyme D-LDH3, pH 8.0, 25°C) [Jun 2013]; 1.61 mM-1 s-1 for NAD+ (isozyme D-LDH1, pH 8.0, 25°C) [Jun 2013]; 182.6 mM-1 s-1 for NADH (isozyme D-LDH2, pH 8.0, 25°C) [Jun 2013]; 206.3 mM-1 s-1 for NADH (isozyme D-LDH1, pH 8.0, 25°C) [Jun 2013]; 232.6 mM-1 s-1 for NADH (isozyme D-LDH3, pH 8.0, 25°C) [Jun 2013]
Specific activity in Lactobacillus jensenii: 7 µmol/min/mg (isozyme D-LDH1, pH 8.0, 25°C, substrate D-phenylpyruvate) [Jun 2013]; 9 µmol/min/mg (isozyme D-LDH2, pH 8.0, 25°C, substrate D-phenylpyruvate) [Jun 2013]; 18 µmol/min/mg (isozyme D-LDH3, pH 8.0, 25°C, substrate oxaloacetic acid) [Jun 2013]; 28 µmol/min/mg (isozyme D-LDH3, pH 8.0, 25°C, substrate D-phenylpyruvate) [Jun 2013]; 41 µmol/min/mg (isozyme D-LDH2, pH 8.0, 25°C, substrate 2-oxoobutyric acid) [Jun 2013]; 41.91 µmol/min/mg (isozyme D-LDH3, pH 8.0, 25°C, substrate D-lactate) [Jun 2013]; 68 µmol/min/mg (isozyme D-LDH1, pH 8.0, 25°C, substrate 2-oxoobutyric acid) [Jun 2013]; 88.71 µmol/min/mg (isozyme D-LDH2, pH 8.0, 25°C, substrate D-lactate) [Jun 2013]; 96.88 µmol/min/mg (isozyme D-LDH1, pH 8.0, 25°C, substrate D-lactate) [Jun 2013]; 189 µmol/min/mg (isozyme D-LDH3, pH 8.0, 25°C, substrate 2-oxoobutyric acid) [Jun 2013]; 348 µmol/min/mg (isozyme D-LDH3, pH 8.0, 25°C, substrate pyruvate) [Jun 2013]; 2877 µmol/min/mg (isozyme D-LDH2, pH 8.0, 25°C, substrate oxaloacetic acid) [Jun 2013]; 2997 µmol/min/mg (isozyme D-LDH2, pH 8.0, 25°C, substrate pyruvate) [Jun 2013]; 3151 µmol/min/mg (isozyme D-LDH1, pH 8.0, 25°C, substrate oxaloacetic acid) [Jun 2013]; 3838 µmol/min/mg (isozyme D-LDH1, pH 8.0, 25°C, substrate pyruvate) [Jun 2013]
Function in Lactobacillus jensenii: physiological function (thermostable D-lactate dehydrogenase is a key enzyme for the production of the D-form of lactic acid from pyruvate concomitant with the oxidation of NADH to NAD+) [Kim 2014]
pH optimum in Lactobacillus jensenii: 7.8 [Garvie 1980]; 8 (isozymes D-LDH1 and D-LDH2) [Jun 2013]; 10 (isozyme D-LDH3) [Jun 2013]
pH range in Lactobacillus jensenii: 6-11 (isozyme D-LDH3, activity range, profile, overview) [Jun 2013]; 7.5-11 (isozymes D-LDH1 and D-LDH2, activity range, profile, overview) [Jun 2013]
Temperature optimum in Lactobacillus jensenii: 30 °C (isozymes D-LDH1 and D-LDH2) [Jun 2013]; 40 °C (isozyme D-LDH3) [Jun 2013]
Temperature range in Lactobacillus jensenii: 10-60 °C (isozyme D-LDH3, activity range, profile, overview) [Jun 2013]; 10-55 °C (isozymes D-LDH1 and D-LDH2, activity range, profile, overview) [Jun 2013]
Thermal stability in Lactobacillus jensenii: 50 °C (5 min, 25% loss of activity) [Garvie 1980]; 80 °C (5 min, 100% loss of activity) [Garvie 1980]; 25-55 °C (thermal stability of the D-LDH isozymes, pH 7.0, with sodium pyruvate as a substrate, profiles, overview) [Jun 2013]; 40 °C (all isozymes, stable up to) [Jun 2013]; 50 °C (isozyme D-LDH1, inactivation) [Jun 2013]; 55 °C (isozymes D-LDH2 and D-LDH3, inactivation) [Jun 2013]
Crystal structure in Lactobacillus jensenii: purified recombinant selenomethionine-labeled enzyme, hanging drop vapour diffusion method, mixing of 0.0015 ml of 35 mg/ml protein in 40 mM Tris-HCl, pH 8.0, and 1 mM DTT with 0.0015 ml of reservoir solution containing 28% w/v PEG 400, 100 mM TrisHCl, pH 9.0, 200 mM magnesium sulfate at 22°C, X-ray diffraction structure determination and analysis at 2.0-2.1 A resolution by single wavelength anomalous dispersion using a selenomethionine derivative [Kim 2014]
Cloning in Lactobacillus jensenii: D-LDH isozymes D-LDH1, D-LDH2, and D-LDH3, sequence comparisons and phylogenetic analysis [Jun 2013]; recombinant expression of His-tagged selenomethionine-labeled enzyme in Escherichia coli strain B834 [Kim 2014]
Purification in Lactobacillus jensenii: recombinant His-tagged selenomethionine-labeled enzyme from Escherichia coli strain B834 by nickel affinity chromatography and gel filtration [Kim 2014]
Application in Lactobacillus jensenii: synthesis (the polymers of lactic acid are used as biodegradable bioplastics. Polylactic acid, biodegradable polyester polymer of lactic acid, is mainly produced through a bacterial fermentation process) [Kim 2014]
Names used in Lactobacillus jensenii: D-LDH [Jun 2013]; D-LDH1 [Jun 2013]; D-LDH2 [Jun 2013]; D-LDH3 [Jun 2013]; Ljd-LDH [Kim 2014]

Protein in Sporolactobacillus laevolacticus: studied in [Nakano 2018]
Substrates and products in Sporolactobacillus laevolacticus: pyruvate + NADH + H+ -> (R)-lactate + NAD+ [Nakano 2018]
KM in Sporolactobacillus laevolacticus: 6 mM for pyruvate (mutant A234C, pH 7, 27°C) [Nakano 2018]; 6.1 mM for pyruvate (mutant G297A, pH 7, 27°C) [Nakano 2018]; 9.2 mM for pyruvate (mutant A78V, pH 7, 27°C) [Nakano 2018]; 9.5 mM for pyruvate (mutant A234S, pH 7, 27°C) [Nakano 2018]; 10.6 mM for pyruvate (mutant T75L/A234S, pH 7, 27°C) [Nakano 2018]; 11.5 mM for pyruvate (mutant T75L/A234G, pH 7, 27°C) [Nakano 2018]; 14.1 mM for pyruvate (mutant T75L, pH 7, 27°C) [Nakano 2018]; 14.8 mM for pyruvate (wild-type, pH 7, 27°C) [Nakano 2018]; 15.3 mM for pyruvate (mutant A234T, pH 7, 27°C) [Nakano 2018]; 18.5 mM for pyruvate (mutant A234G, pH 7, 27°C) [Nakano 2018]; 20.8 mM for pyruvate (mutant F299Y, pH 7, 27°C) [Nakano 2018]; 21.4 mM for pyruvate (mutant T260V, pH 7, 27°C) [Nakano 2018]; 67.3 mM for pyruvate (mutant A100V, pH 7, 27°C) [Nakano 2018]; 136 mM for pyruvate (mutant N263G, pH 7, 27°C) [Nakano 2018]
kcat in Sporolactobacillus laevolacticus: 0.00008 s-1 for pyruvate (mutant A234C, pH 7, 27°C) [Nakano 2018]; 0.00009 s-1 for pyruvate (mutant A234T, pH 7, 27°C) [Nakano 2018]; 0.00016 s-1 for pyruvate (mutant A100V, pH 7, 27°C) [Nakano 2018]; 0.00019 s-1 for pyruvate (mutant G297A, pH 7, 27°C) [Nakano 2018]; 0.00031 s-1 for pyruvate (mutant A78V, pH 7, 27°C) [Nakano 2018]; 0.00044 s-1 for pyruvate (mutant F299Y, pH 7, 27°C) [Nakano 2018]; 0.00046 s-1 for pyruvate (wild-type, pH 7, 27°C) [Nakano 2018]; 0.00057 s-1 for pyruvate (mutant A234S, pH 7, 27°C) [Nakano 2018]; 0.00057 s-1 for pyruvate (mutant T260V, pH 7, 27°C) [Nakano 2018]; 0.00069 s-1 for pyruvate (mutant A234G, pH 7, 27°C) [Nakano 2018]; 0.00072 s-1 for pyruvate (mutant N263G, pH 7, 27°C) [Nakano 2018]; 0.00078 s-1 for pyruvate (mutant T75L, pH 7, 27°C) [Nakano 2018]; 0.00181 s-1 for pyruvate (mutant T75L/A234G, pH 7, 27°C) [Nakano 2018]; 0.00225 s-1 for pyruvate (mutant T75L/A234S, pH 7, 27°C) [Nakano 2018]
kcat/KM in Sporolactobacillus laevolacticus: 0.000002 mM-1 s-1 for pyruvate (mutant A100V, pH 7, 27°C) [Nakano 2018]; 0.000005 mM-1 s-1 for pyruvate (mutant N263G, pH 7, 27°C) [Nakano 2018]; 0.000006 mM-1 s-1 for pyruvate (mutant A234T, pH 7, 27°C) [Nakano 2018]; 0.000013 mM-1 s-1 for pyruvate (mutant A234C, pH 7, 27°C) [Nakano 2018]; 0.000021 mM-1 s-1 for pyruvate (mutant F299Y, pH 7, 27°C) [Nakano 2018]; 0.000027 mM-1 s-1 for pyruvate (mutant T260V, pH 7, 27°C) [Nakano 2018]; 0.000031 mM-1 s-1 for pyruvate (mutant G297A, pH 7, 27°C) [Nakano 2018]; 0.000031 mM-1 s-1 for pyruvate (wild-type, pH 7, 27°C) [Nakano 2018]; 0.000034 mM-1 s-1 for pyruvate (mutant A78V, pH 7, 27°C) [Nakano 2018]; 0.000037 mM-1 s-1 for pyruvate (mutant A234G, pH 7, 27°C) [Nakano 2018]; 0.000055 mM-1 s-1 for pyruvate (mutant T75L, pH 7, 27°C) [Nakano 2018]; 0.00006 mM-1 s-1 for pyruvate (mutant A234S, pH 7, 27°C) [Nakano 2018]; 0.000157 mM-1 s-1 for pyruvate (mutant T75L/A234G, pH 7, 27°C) [Nakano 2018]; 0.000211 mM-1 s-1 for pyruvate (mutant T75L/A234S, pH 7, 27°C) [Nakano 2018]
Specific activity in Sporolactobacillus laevolacticus: 24 µmol/min/mg (reduction of pyruvate, pH 7, 27°C) [Nakano 2018]
Variants in Sporolactobacillus laevolacticus: A100V (less than 10% of wild-type catalytic efficiency) [Nakano 2018]; A234C (about 30% of wild-type catalytic efficiency) [Nakano 2018]; A234G (mutation enhances catalytic activity toward pyruvate) [Nakano 2018]; A234S (mutation enhances catalytic activity toward pyruvate) [Nakano 2018]; A234T (about 15% of wild-type catalytic efficiency) [Nakano 2018]; A78V (specific activity similar to wild-type) [Nakano 2018]; F299Y (specific activity similar to wild-type) [Nakano 2018]; G297A (about 20% increase in activity) [Nakano 2018]; N263G (about 30% of wild-type activity) [Nakano 2018]; T260V (specific activity similar to wild-type) [Nakano 2018]; T75L (increase in specific acitivity) [Nakano 2018]; T75L/A234g (mutation improves kcat/Km by 5fold) [Nakano 2018]; T75L/A234S (mutation improves kcat/Km by 6.8fold) [Nakano 2018]; T77N (insoluble) [Nakano 2018]; V296G (strong decrease in activity) [Nakano 2018]
Subunits in Sporolactobacillus laevolacticus: x * 36000, SDS-PAGE and calculated from sequence [Nakano 2018]
Cloning in Sporolactobacillus laevolacticus: expression in Escherichia coli [Nakano 2018]

Protein in Leuconostoc mesenteroides subsp. mesenteroides: gene ldhD or LEUM 1756 [Li 2012]; studied in [Jia 2018]
Natural substrates and products in Leuconostoc mesenteroides subsp. mesenteroides: (R)-lactate + NAD+ <=> pyruvate + NADH + H+ [Li 2012]
Substrates and products in Leuconostoc mesenteroides subsp. mesenteroides: (R)-lactate + NAD+ <=> pyruvate + NADH + H+ [Jia 2018]; 2-oxobutanoate + NADH + H+ -> 2-hydroxybutanoate + NAD+ [Jia 2018]; no substrate: phenylpyruvate [Jia 2018]; oxaloacetate + NADH + H+ -> D-malate + NAD+ [Jia 2018]; pyruvate + NADH + H+ <=> (R)-lactate + NAD+ [Jia 2018]
Cofactors in Leuconostoc mesenteroides subsp. mesenteroides: NAD+ [Li 2012]; NADH [Li 2012]
Inhibitors (-) in Leuconostoc mesenteroides subsp. mesenteroides: the enzyme is not inhibited by Ca2+, Co2+, Cu2+, Mg2+, Mn2+, Na+, or urea [Li 2012]; SDS (over 95% inhibition at 1 mM) [Li 2012]; Zn2+ (70% inhibition at 1 mM) [Li 2012]
KM in Leuconostoc mesenteroides subsp. mesenteroides: 0.5 mM for NADH (pH 8.0, 30°C, recombinant enzyme) [Li 2012]; 0.58 mM for pyruvate (pH 8.0, 30°C, recombinant enzyme) [Li 2012]; 1.96 mM for NAD+ (pH 11.0, 20°C, recombinant enzyme) [Li 2012]; 260 mM for (R)-lactate (pH 11.0, 20°C, recombinant enzyme) [Li 2012]; 0.12 mM for NAD+ (pH 9, 30°C) [Jia 2018]; 0.32 mM for NADH (pH 8, 30°C) [Jia 2018]; 2.66 mM for pyruvate (pH 8, 30°C) [Jia 2018]; 78.8 mM for oxaloacetate (pH 8, 30°C) [Jia 2018]; 87.9 mM for (R)-lactate (pH 8, , 30°C) [Jia 2018]; 234 mM for 2-oxobutanoate (pH 8, 30°C) [Jia 2018]
kcat in Leuconostoc mesenteroides subsp. mesenteroides: 2280 s-1 for (R)-lactate (pH 11.0, 20°C, recombinant enzyme) [Li 2012]; 29000 s-1 for pyruvate (pH 8.0, 30°C, recombinant enzyme) [Li 2012]; 340 s-1 for NAD+ (pH 9, 30°C) [Jia 2018]; 910 s-1 for (R)-lactate (pH 8, , 30°C) [Jia 2018]; 1570 s-1 for oxaloacetate (pH 8, 30°C) [Jia 2018]; 2220 s-1 for 2-oxobutanoate (pH 8, 30°C) [Jia 2018]; 2750 s-1 for pyruvate (pH 8, 30°C) [Jia 2018]; 3260 s-1 for NADH (pH 8, 30°C) [Jia 2018]
kcat/KM in Leuconostoc mesenteroides subsp. mesenteroides: 9.48 mM-1 s-1 for 2-oxobutanoate (pH 8, 30°C) [Jia 2018]; 10.32 mM-1 s-1 for (R)-lactate (pH 8, , 30°C) [Jia 2018]; 19.87 mM-1 s-1 for oxaloacetate (pH 8, 30°C) [Jia 2018]; 1030 mM-1 s-1 for pyruvate (pH 8, 30°C) [Jia 2018]; 2820 mM-1 s-1 for NAD+ (pH 9, 30°C) [Jia 2018]; 10200 mM-1 s-1 for NADH (pH 8, 30°C) [Jia 2018]
Specific activity in Leuconostoc mesenteroides subsp. mesenteroides: 8.78 µmol/min/mg (purified recombinant enzyme, D-lactate oxidation, pH 11.0, 20°C) [Li 2012]; 4450 µmol/min/mg (purified recombinant enzyme, NADH oxidation, pH 8.0, 30°C) [Li 2012]; 4990 µmol/min/mg (purified recombinant enzyme, pyruvate reduction, pH 8.0, 30°C) [Li 2012]
Function in Leuconostoc mesenteroides subsp. mesenteroides: physiological function (isoform D-LDH1 is the major enzyme responsible for D-lactic acid production in Leuconostoc mesenteroides J18) [Jia 2018]
Subunits in Leuconostoc mesenteroides subsp. mesenteroides: tetramer [Li 2012]
pH optimum in Leuconostoc mesenteroides subsp. mesenteroides: 8 (pyruvate reduction reaction) [Li 2012]; 11 (lactate oxidation reaction) [Li 2012]; 9 (optimum of pyruvate reduction) [Jia 2018]; 10 (optimum of lactate oxidation) [Jia 2018]
pH range in Leuconostoc mesenteroides subsp. mesenteroides: 6-11 (pyruvate reduction reaction, activity range, profile overview) [Li 2012]; 7-13 (lactate oxidation reaction, activity range, profile overview) [Li 2012]
Temperature optimum in Leuconostoc mesenteroides subsp. mesenteroides: 20 °C (lactate oxidation reaction) [Li 2012]; 30 °C (pyruvate reduction reaction) [Li 2012]
Temperature range in Leuconostoc mesenteroides subsp. mesenteroides: 10-50 °C (activity range, profile overview) [Li 2012]
Crystal structure in Leuconostoc mesenteroides subsp. mesenteroides: molecular modeling and docking of substrates. D-LDH1 binds pyruvate using Tyr101, Arg235, and His296 by hydrogen bonds in the NADH-pyruvate-LDH1 complex [Jia 2018]
Cloning in Leuconostoc mesenteroides subsp. mesenteroides: gene lhdD or LEUM 1756, DNA and amino acid sequence determination and analysis, phylogenetic analysis, expression of His-tagged enzyme in Escherichia coli strain BL21(DE3) Star [Li 2012]; expression in Escherichia coli [Jia 2018]
Purification in Leuconostoc mesenteroides subsp. mesenteroides: recombinant His-tagged enzyme 1.82fold from Escherichia coli strain BL21(DE3) Star by nickel affinity chromatography [Li 2012]
Names used in Leuconostoc mesenteroides subsp. mesenteroides: D-(-)-lactate dehydrogenase [Li 2012]; LDH [Li 2012]; D-LDH1 [Jia 2018]

Protein in Pediococcus pentosaceus: studied in [Garvie 1980, Yu 2012]; ldhD (Q9AKS9) [Yu 2014]
Natural substrates and products in Pediococcus pentosaceus: (R)-lactate + NAD+ -> pyruvate + NADH [Garvie 1980]; (R)-lactate + NAD+ <=> pyruvate + NADH + H+ [Yu 2012]; phenylpyruvate + NADH + H+ -> (R)-3-phenyllactate + NAD+ [Yu 2012]; D-3-phenylpyruvate + NADH + H+ <=> D-3-phenyllactate + NAD+ [Yu 2014]; enzymatic production of D-3-phenyllactic acid by recombinant Pediococcus pentosaceus D-lactate dehydrogenase with NADH regeneration by recombinant Ogataea parapolymorpha formate dehydrogenase, EC 1.2.1.2 [Yu 2014]; pyruvate + NADH + H+ <=> (R)-lactate + NAD+ [Yu 2014]
Substrates and products in Pediococcus pentosaceus: D-3-phenylpyruvate + NADH + H+ <=> D-3-phenyllactate + NAD+ (product: i.e. 2-hydroxy-3-phenylpropanoic acid) [Yu 2014]
Cofactors in Pediococcus pentosaceus: NAD+ [Garvie 1980, Yu 2012, Yu 2014]; NADH [Garvie 1980, Yu 2012, Yu 2014]
Metals and ions in Pediococcus pentosaceus: Co2+ (activates by 15% at 1 mM) [Yu 2012]; Mg2+ (very slightly activating) [Yu 2012]; Ni2+ (activates by 35% at 1 mM) [Yu 2012]; Zn2+ (very slightly activating) [Yu 2012]
Inhibitors (-) in Pediococcus pentosaceus: ADP [Garvie 1980]; ATP [Garvie 1980]; Cu2+ [Garvie 1980]; Hg2+ [Garvie 1980]; iodoacetamide [Garvie 1980]; iodoacetate [Garvie 1980]; NAD+ [Garvie 1980]; oxamate [Garvie 1980]; Ba2+ (slight inhibition at 1 mM) [Yu 2012]; Cu2+ (slight inhibition at 1 mM) [Yu 2012]; Mn2+ (slight inhibition at 1 mM) [Yu 2012]; NAD+ (inhibits D-3-phenyllactate biotransformation) [Yu 2014]
KM in Pediococcus pentosaceus: 1.05 mM for NAD+ [Garvie 1980]; 0.49 mM for phenylpyruvate (pH 5.5, 45°C) [Yu 2012]; 1.73 mM for phenylpyruvate (pH 5.5, 45°C) [Yu 2012]
kcat in Pediococcus pentosaceus: 173 s-1 for phenylpyruvate (pH 5.5, 45°C) [Yu 2012]; 320 s-1 for pyruvate (pH 5.5, 45°C) [Yu 2012]
kcat/KM in Pediococcus pentosaceus: 100 mM-1 s-1 for phenylpyruvate (pH 5.5, 45°C) [Yu 2012]; 658 mM-1 s-1 for pyruvate (pH 5.5, 45°C) [Yu 2012]
Specific activity in Pediococcus pentosaceus: 116 µmol/min/mg (substrate phenylpyruvate, pH 5.5, 45°C) [Yu 2012]; 835 µmol/min/mg (substrate pyruvate, pH 5.5, 45°C) [Yu 2012]
Variants in Pediococcus pentosaceus: enzymatic production of D-3-phenyllactic acid by recombinant Pediococcus pentosaceus D-lactate dehydrogenase with NADH regeneration by recombinant Ogataea parapolymorpha formate dehydrogenase, EC 1.2.1.2, at pH 6.0, 50°C [Yu 2014]
Subunits in Pediococcus pentosaceus: x * 37203, sequence calculation [Yu 2012]
Molecular weight in Pediococcus pentosaceus: 37203 Da (x * 37203, sequence calculation) [Yu 2012]
pH optimum in Pediococcus pentosaceus: 3.6 (pH 3.6 or pH 8.0, changes with pyruvate concentration) [Garvie 1980]; 8 (pH 3.6 or pH 8.0, changes with pyruvate concentration) [Garvie 1980]; 5.5 [Yu 2012, Yu 2014]
pH range in Pediococcus pentosaceus: 3-9 (activity range, profile overview) [Yu 2012]; 4-9 (activity range, profile overview) [Yu 2014]
Temperature optimum in Pediococcus pentosaceus: 45 °C [Yu 2012, Yu 2014]
Temperature range in Pediococcus pentosaceus: 25-60 °C (activity range, profile overview) [Yu 2012]; 35-70 °C (activity range, profile overview) [Yu 2014]
Thermal stability in Pediococcus pentosaceus: 55 °C (3 min, inactivation) [Garvie 1980]; 30-45 °C (87% activity remaining after 4 h at 30°C, higher loss of activity above 45°C) [Yu 2012]
Cloning in Pediococcus pentosaceus: co-overexpression of Pediococcus pentosaceus D-lactate dehydrogenase and Ogataea parapolymorpha FDH as His6-tagged enzymes in Escherichia coli strain BL21(DE3) [Yu 2014]
Purification in Pediococcus pentosaceus: copurification of recombinant His6-tagged D-lactate dehydrogenase and His6-tagged Ogataea parapolymorpha FDH from Escherichia coli strain BL21(DE3) by nickel affinity chromatography [Yu 2014]
Application in Pediococcus pentosaceus: synthesis (the recombinant enzyme from Pediococcus pentosaceus can be used for production of 3-phenyllactic acid (2-hydroxy-3-phenylpropanoic acid, PLA), an antimicrobial compound with broad spectrum activity against both bacteria and fungi, optimization by coexpression of Ogataea parapolymorpha formate dehydrogenase, EC 1.2.1.2, for NADH regeneration) [Yu 2014]
Names used in Pediococcus pentosaceus: D-LDH [Yu 2012, Yu 2014]

Protein in Sporolactobacillus inulinus: A0A0M3KL04 [Zhu 2015b]; studied in [Wu 2019]
Reaction and mechanism in Sporolactobacillus inulinus: (R)-lactate + NAD+ = pyruvate + NADH + H+ (catalytic mechanism) [Zhu 2015b]
Substrates and products in Sporolactobacillus inulinus: (R)-lactate + NAD(P)+ <=> pyruvate + NAD(P)H + H+ (the enzyme is confirmed to be a typical D-lactate dehydrogenase based on the activity detected with substrate pyruvate and coenzyme NAD(P)H) [Zhu 2015b]; the bifunctional enzyme from Sporolactobacillus inulinus has both the D-LDH and NAD(P)+/NAD(P)H-utilizing glutamate dehydrogenase (GDH, EC 1.4.1.3) activities, the latter with reversible deamination. Identification of key residues from the crystal structure analysis and site-directed mutagenesis, enzyme reidues Arg234 and Gly79 residues play a significant role in both D-LDH and GDH activities. Residues His295 and Phe298 in DLDH744 are identified to be key residues for lactate dehydrogenase (LDH) activity only, whereas Tyr101 is a unique residue that is critical for GDH activity. DLDH744 is a strict D-2-hydroxyacid dehydrogenase, no formation of L-isomers [Zhu 2015b]; phenylpyruvate + NADH + H+ <=> D-phenyllactate + NAD+ [Zhu 2015b]; pyruvate + NAD(P)H + H+ <=> (R)-lactate + NAD(P)+ [Zhu 2015b]; 2-oxobutanoate + NADH + H+ -> 2-hydroxybutanoate + NAD+ [Wu 2019]; 2-oxovalerate + NADH + H+ -> 2-hydroxyvalerate + NAD+ [Wu 2019]; glyoxylate + NADH + H+ -> glycolate + NAD+ (best substrate of isoform LDHL1) [Wu 2019]; phenylpyruvate + NADH + H+ -> 2-hydroxy-3-phenylpropanoate + NAD+ [Wu 2019]; pyruvate + NADH + H+ -> D-lactate + NAD+ [Wu 2019]
Cofactors in Sporolactobacillus inulinus: NAD+ [Zhu 2015b]; NADH [Zhu 2015b]; NADP+ [Zhu 2015b]; NADPH [Zhu 2015b]
Metals and ions in Sporolactobacillus inulinus: Fe3+ (5 mM, about 10% residual activity) [Wu 2019]
KM in Sporolactobacillus inulinus: 3.32 mM for phenylpyruvate (recombinant enzyme, pH and temperature not specified in the publication) [Zhu 2015b]; 3.4 mM for pyruvate (recombinant enzyme, pH and temperature not specified in the publication) [Zhu 2015b]; 0.47 mM for pyruvate (isoform LDHD1, pH 6, 35°C) [Wu 2019]; 1.4 mM for pyruvate (isoform LDHD2, pH 7.5, 35°C) [Wu 2019]; 3.1 mM for pyruvate (isoform LDHD3, pH 5.5, 35°C) [Wu 2019]
kcat in Sporolactobacillus inulinus: 512.2 s-1 for pyruvate (recombinant enzyme, pH and temperature not specified in the publication) [Zhu 2015b]; 10.7 s-1 for pyruvate (isoform LDHD3, pH 5.5, 35°C) [Wu 2019]; 44.7 s-1 for pyruvate (isoform LDHD2, pH 7.5, 35°C) [Wu 2019]; 75.8 s-1 for pyruvate (isoform LDHD1, pH 6, 35°C) [Wu 2019]
kcat/KM in Sporolactobacillus inulinus: 3.5 mM-1 s-1 for pyruvate (isoform LDHD3, pH 5.5, 35°C) [Wu 2019]; 32 mM-1 s-1 for pyruvate (isoform LDHD2, pH 7.5, 35°C) [Wu 2019]; 161 mM-1 s-1 for pyruvate (isoform LDHD1, pH 6, 35°C) [Wu 2019]
Specific activity in Sporolactobacillus inulinus: 7.5 µmol/min/mg (purified recombinant enzyme, pH and temperature not specified in the publication) [Zhu 2015b]
Function in Sporolactobacillus inulinus: evolution (the enzyme belongs to the D-isomer-specific 2-hydroxyacid dehydrogenase family) [Zhu 2015b]
Variants in Sporolactobacillus inulinus: E263A (site-directed mutagenesis, the mutant shows highly reduced D-lactate dehydrogenase activity compared to the wild-type enzyme) [Zhu 2015b]; F298A (site-directed mutagenesis, almost inactive D-lactate dehydrogenase mutant) [Zhu 2015b]; G79A (site-directed mutagenesis, almost inactive D-lactate dehydrogenase mutant) [Zhu 2015b]; H295A (site-directed mutagenesis, inactive D-lactate dehydrogenase mutant) [Zhu 2015b]; M307A (site-directed mutagenesisthe mutant shows highly reduced D-lactate dehydrogenase activity compared to the wild-type enzyme) [Zhu 2015b]; glutamate dehydrogenase activities of enzyme mutants, overview [Zhu 2015b]; R234A (site-directed mutagenesis, inactive D-lactate dehydrogenase mutant) [Zhu 2015b]; Y101A (site-directed mutagenesis, the mutant shows 50% reduced D-lactate dehydrogenase activity compared to the wild-type enzyme) [Zhu 2015b]
Subunits in Sporolactobacillus inulinus: homodimer (two identical monomers of DLDH744 are associated at the cofactor binding domain to form the homodimer in one asymmetric unit. The dimer interface is stabilized mainly by hydrogen-bonding interactions between residues from alpha-helices, alpha5(Ser102-Arg119), alpa6(Leu121-Glu130), alpha12(Glu279-Arg285) and connecting loops, structure analysis, overview. His295 is supposed to function as the internal acid-base catalyst in dehydrogenase activity. Glu263 stabilizes the protonated form of His295, and Arg234 forms a hydrogen bond with the nicotinamide ribose ring) [Zhu 2015b]; x * 36600, isoform LDHD2, calculated from sequence and SDS-PAGE [Wu 2019]; x * 36700, isoform LDHD1, calculated from sequence and SDS-PAGE [Wu 2019]; x * 37200, isoform LDHD2, calculated from sequence and SDS-PAGE [Wu 2019]
Crystal structure in Sporolactobacillus inulinus: the complete tertiary structure of DLDH744 in complex with NAD+ is determined, PDB ID 4XKJ, determined by molecular replacement method and refined at 3.15 A-resolution [Zhu 2015b]
Cloning in Sporolactobacillus inulinus: gene ldhD, phylogenetic analysis, recombinant expression of wwild-type and mutant enzymes in Escherichia coli strain BL21(DE3) [Zhu 2015b]; expression in Escherichia coli [Wu 2019]
Names used in Sporolactobacillus inulinus: D-LDH [Zhu 2015b]; DLDH744 [Zhu 2015b]; LDHD1 [Wu 2019]; LDHD2 [Wu 2019]; LDHD3 [Wu 2019]

Protein in Furfurilactobacillus rossiae: A0A0R1RJ30 [Luo 2020a, Luo 2020b]
Substrates and products in Furfurilactobacillus rossiae: phenylpyruvate + NADH + H+ -> D-phenyllactate + NAD+ [Luo 2020a]
Cofactors in Furfurilactobacillus rossiae: NADH [Luo 2020a]; NADPH (NADH is preferred over NADPH) [Luo 2020a]
Metals and ions in Furfurilactobacillus rossiae: Al3+ (1 mM, 109% of initial activity) [Luo 2020a]; Co2+ (1 mM, 115% of initial activity) [Luo 2020a]
Inhibitors (-) in Furfurilactobacillus rossiae: Al3+ (1 mM, 13% residual activity) [Luo 2020a]; Ba2+ (1 mM, 88% residual activity) [Luo 2020a]; Cu2+ (1 mM, 83% residual activity) [Luo 2020a]; Fe2+ (1 mM, 66% residual activity) [Luo 2020a]; Fe3+ (1 mM, 73% residual activity) [Luo 2020a]; Mg2+ (1 mM, 85% residual activity) [Luo 2020a]; Mn2+ (1 mM, 97% residual activity) [Luo 2020a]; not inhibitory: EDTA at 2%, Ca2+ [Luo 2020a]; Ni2+ (1 mM, 80% residual activity) [Luo 2020a]; SDS (1%, 9% residual activity) [Luo 2020a]; Triton X-100 (1%, 81% residual activity) [Luo 2020a]; Tween 80 (1%, 89% residual activity) [Luo 2020a]; Zn2+ (1 mM, 114% residual activity) [Luo 2020a]
KM in Furfurilactobacillus rossiae: 2.83 mM for phenylpyruvate (pH 7, 30°C) [Luo 2020a]
kcat in Furfurilactobacillus rossiae: 12.29 s-1 for phenylpyruvate (pH 7, 30°C) [Luo 2020a]
kcat/KM in Furfurilactobacillus rossiae: 4.34 mM-1 s-1 for phenylpyruvate (pH 7, 30°C) [Luo 2020a]
Subunits in Furfurilactobacillus rossiae: x * 38700, calculated from sequence [Luo 2020a]
pH optimum in Furfurilactobacillus rossiae: 6.5 [Luo 2020a]
Temperature optimum in Furfurilactobacillus rossiae: 40 °C [Luo 2020a]
pH stability in Furfurilactobacillus rossiae: 6 (half-life 895 min) [Luo 2020a]; 7 (half-life 1655 min) [Luo 2020a]; 8 (half-life 2319 min) [Luo 2020a]; 9 (half-life 1315 min) [Luo 2020a]
Thermal stability in Furfurilactobacillus rossiae: 30 °C (half-life 1453 min) [Luo 2020a]; 40 °C (half-life 11 min) [Luo 2020a]; 50 °C (half-life 3.7 min) [Luo 2020a]
Stability in Furfurilactobacillus rossiae: stable in a neutral to alkaline environment below 35 °C [Luo 2020a]
Organic solvents in Furfurilactobacillus rossiae: butyl acetate (2%, 127% of initial activity) [Luo 2020a]; cyclohexane (2%, 146% of initial activity) [Luo 2020a]; dibutyl phthalate (2%, 90% of initial activity) [Luo 2020a]; dichloromethane (2%, 84% of initial activity) [Luo 2020a]; dimethyl sulfoxide (2%, 88% of initial activity) [Luo 2020a]; Ethanol (2%, 73% of initial activity) [Luo 2020a]; Ethyl acetate (2%, 114% of initial activity) [Luo 2020a]; Glycerol (2%, 92% of initial activity) [Luo 2020a]; isobutanol (2%, 91% of initial activity) [Luo 2020a]; isopropanol (2%, 93% of initial activity) [Luo 2020a]; Methanol (2%, 94% of initial activity) [Luo 2020a]; n-hexane (2%, 80% of initial activity) [Luo 2020a]
Application in Furfurilactobacillus rossiae: synthesis (recombinant Escherichia coli expressing D-lactate dehydrogenase, without coexpression of a cofactor regeneration system, can produce 20.5 g/l D-phenyllactic acid with enantiomeric excess above 99% from phenylpyruvic acid in a fed-batch biotransformation process, with a productivity of 49.2 g/l per day) [Luo 2020a]; synthesis (synthesis of D-phenyllactic acid by Escherichia coli expressing D-lactate dehdrogenase plus Exiguobacterium sibiricum glucose dehydrogenase. The total enzyme activity in the fermentation broth reaches 2359.0 U/l when induced by 10 g/l lactose at 28°C and 150 rpm for 14 h. Under the optimized biocatalysis conditions, 50 g/l sodium phenylpyruvate is completely converted to D-phenyllactic acid with a space-time yield and enantiomeric excess of 262.8 g/l day and over 99.5%, respectively) [Luo 2020b]
Names used in Furfurilactobacillus rossiae: FD35_GL001981 [Luo 2020a, Luo 2020b]

References:
[Garvie 1980] Garvie, E.I. Bacterial lactate dehydrogenases (1980), Microbiol. Rev., 44, 106-139.
[Yu 2012] Yu, S.; Jiang, H.; Jiang, B.; Mu, W. Characterization of D-lactate dehydrogenase producing D-3-phenyllactic acid from Pediococcus pentosaceus (2012), Biosci. Biotechnol. Biochem., 76, 853-855.
[Li 2012] Li, L.; Eom, H.J.; Park, J.M.; Seo, E.; Ahn, J.E.; Kim, T.J.; Kim, J.H.; Han, N.S. Characterization of the major dehydrogenase related to D-lactic acid synthesis in Leuconostoc mesenteroides subsp. mesenteroides ATCC 8293 (2012), Enzyme Microb. Technol., 51, 274-279.
[Jun 2013] Jun, C.; Sa, Y.; Gu, S.; Joo, J.; Kim, S.; Kim, K.; Kim, Y. Discovery and characterization of a thermostable D-lactate dehydrogenase from Lactobacillus jensenii through genome mining (2013), Process Biochem., 48, 109-117.
[Kim 2014] Kim, S.; Kim, Y.H.; Kim, K.J. Cloning, expression, purification, crystallization and X-ray crystallographic analysis of D-lactate dehydrogenase from Lactobacillus jensenii (2014), Acta Crystallogr. Sect. F, 70, 1046-1048.
[Yu 2014] Yu, S.; Zhu, L.; Zhou, C.; An, T.; Jiang, B.; Mu, W. Enzymatic production of D-3-phenyllactic acid by Pediococcus pentosaceus D-lactate dehydrogenase with NADH regeneration by Ogataea parapolymorpha formate dehydrogenase (2014), Biotechnol. Lett., 36, 627-631.
[Zhu 2015b] Zhu, L.; Xu, X.; Wang, L.; Dong, H.; Yu, B. The D-lactate dehydrogenase from Sporolactobacillus inulinus also possessing reversible deamination activity (2015), PLoS ONE, 10, e0139066.
[Luo 2020a] Luo, X.; Zhang, Y.; Yin, F.; Hu, G.; Jia, Q.; Yao, C.; Fu, Y. Enzymological characterization of a novel D-lactate dehydrogenase from Lactobacillus rossiae and its application in D-phenyllactic acid synthesis (2020), 3 Biotech, 10, 101 .
[Luo 2020b] Luo, X.; Zhang, Y.; Yin, L.; Zheng, W.; Fu, Y. Efficient synthesis of d-phenyllactic acid by a whole-cell biocatalyst co-expressing glucose dehydrogenase and a novel D-lactate dehydrogenase from Lactobacillus rossiae (2020), 3 Biotech, 10, 14 .
[Nakano 2018] Nakano, K.; Sawada, S.; Yamada, R.; Mimitsuka, T.; Ogino, H. Enhancement of the catalytic activity of D-lactate dehydrogenase from Sporolactobacillus laevolacticus by site-directed mutagenesis (2018), Biochem. Eng. J., 133, 214-218 .
[Jia 2018] Jia, B.; Pu, Z.J.; Tang, K.; Jia, X.; Kim, K.H.; Liu, X.; Jeon, C.O. Catalytic, computational, and evolutionary analysis of the (R)-lactate dehydrogenases responsible for D-lactic acid production in lactic acid bacteria (2018), J. Agric. Food Chem., 66, 8371-8381 .
[Wu 2019] Wu, B.; Yu, Q.; Zheng, S.; Pedroso, M.; Guddat, L.; He, B.; Schenk, G. Relative catalytic efficiencies and transcript levels of three d- and two l-lactate dehydrogenases for optically pure d-lactate production in Sporolactobacillus inulinus (2019), MicrobiologyOpen, 8, e704 .